Growth signal pathway
Integrating Multiple Microarray Data for Cancer Pathway Analysis Using Bootstrapping K-S Test. Bing Han, et al. J Biomed Biotechnol. 2009;2009:707580. PMC2688657, F5

(a) Growth signal pathway. (b) Differentially changed relations in growth signal pathway. Red edges represent differentially changed relations. Blue edges represent unchanged relations. Red nodes represent tumor suppressor genes, and green nodes represent oncogenes.

Possible Homo sapiens genes, matched automatically to the figure's text: FYN, JUN, MKKS, EGF, EGFR, ELK1, SRF, TGFA, GRB2, MYC, MAX, RASSF2, MAZ
